SynGO synapse annotation of Gpc1
GO-CAM causal activity model. Organism: Mus musculus.
Rationale: The supplemental table S1 contains 1264 proteins identified in the PSD preparation (Synaptic junctional protein preparation). The heparin sulfate proteoglycan, currently a potential association with synapses, is based on two proteomic studies. Synaptic glypican receptors are identified (see above).. Experimental description: Briefly adult mouse brains (2-16 months, 20 animals, 10 g wet weight) were homogenized ... p. 915

Annotated activities:
1. activity of Gpc1 [cell fractionation, mass spectrometry: PMID 16452087]
   occurs in: synapse (part of brain) [PMID 16452087]

Gene products: Gpc1